Regulator: ZNF540 (zinc finger protein 540)
Species: Homo sapiens
Database: CollecTRI2
Regulator class: DNA-binding transcription factor
Content: signed links from curated resources and from text mining of abstracts (ExTRI2); counts in brackets are statements of an increase or a decrease

Repressed targets (1):
- ELK1 (ETS transcription factor ELK1): ExTRI2; PMID 16815308

Targets with no sign in the literature, given a positive sign by the database's default rules (1):
- MVP (major vault protein): ExTRI2; PMID 16815308
